MNXR159869: O-antigen group O:1 3 19 polymerase yielding a very long O antigen chain length (100 repeat units)

Reaction: Periplasmic O antigen group O:1 3 19 polysaccharide with a very long chain length (100 repeat units) (MNXM1092303) + 99 undecaprenyl diphosphate (MNXM1364680) = 100 Periplasmic O antigen group O:1 3 19 repeat unit on undecaprenyl diphosphate carrier (MNXM1094350)
Not balanced or not checked.

The same reaction in each source database:
- BiGG OA1_3_19PVL (O-antigen group O:1 3 19 polymerase yielding a very long O antigen chain length (100 repeat units)): 99 Undecaprenyl diphosphate + Periplasmic O antigen group O:1 3 19 polysaccharide with a very long chain length (100 repeat units) = 100 Periplasmic O antigen group O:1 3 19 repeat unit on undecaprenyl diphosphate carrier
